Pyruvate metabolism: steps and enzymes across species

Class: Carbohydrate metabolism. Curated in 2 organisms.

Members:
- Acetyl-coenzyme A synthetase 2 (EC 6.2.1.1), 1 protein: acetate + ATP + CoA = acetyl-CoA + AMP + diphosphate
- Pyruvate decarboxylase (EC 4.1.1.1), 1 protein: a 2-oxocarboxylate + H(+) = an aldehyde + CO2
